SNHG16 (Homo sapiens): relations recorded in Comparative Toxicogenomics Database

SNHG16 is affected by Lactic Acid [PMID 30851411]; N,N-diethyl-m-toluamide [PMID 28991164]; acrolein [PMID 32699268]; aflatoxin B1 [PMID 27153756]; alpha-pinene [PMID 32699268]; bisphenol A [PMID 29275510]; cadmium dichloride [PMID 26472689]; carbamazepine [PMID 25979313]; cisplatin [PMID 27392435]; diuron [PMID 35967413]; doxorubicin [PMID 29803840]; fipronil [PMID 28991164]; ozone [PMID 32699268]; valproic acid [PMID 25979313]; volatile organic compound [PMID 32699268].